iCHOv1_DG44: CYP Metabolism
Organism: Cricetulus griseus
13 reactions and 21 genes.
The model file names no subsystems; reactions are grouped by the subsystem or pathway that their identifiers have in BiGG, VMH, KEGG or MetaCyc, so a group may be only a fragment of its pathway.

1. Cytochrome P450 2D6
   Debrisoquine c + H+ + NADPH + O2 => 4hdebrisoquine c + H2O + NADP+  (cytosol)
   Genes: LOC100750508 or LOC100771066 or LOC100751269
   MetaNetX MNXR102280

2. Cytochrome P450 2E1
   4-Nitrophenol + H+ + NADPH + O2 => 2,4 dihydroxy nitrophenol + H2O + NADP+  (cytosol)
   Genes: LOC100765891
   MetaNetX MNXR102281

3. Cytochrome P450 2F1
   H+ + NADPH + Naphthalene + O2 => H2O + NADP+ + Naphthalene epoxide  (cytosol)
   Genes: LOC100771787
   MetaNetX MNXR102282

4. Cytochrome P450 3A5
   Aflatoxin c + H+ + NADPH + O2 => 8,9 epxoy aflatoxin B1 + H2O + NADP+  (cytosol)
   Genes: (LOC100755851 or LOC100766524) and Por
   MetaNetX MNXR102286

5. Cytochrome p450 4F12/4F2
   Ebastine c + H+ + NADPH + O2 => Hydroxylated ebastine + H2O + NADP+  (endoplasmic reticulum)
   Genes: LOC100766524
   MetaNetX MNXR102292

6. Fatty acid omega-hydroxylase
   Dodecanoate (n-C12:0) + H+ + NADPH + O2 => H2O + NADP+ + Omega hydroxy dodecanoate (n-C12:0)  (cytosol)
   Genes: (LOC100767149 or LOC100767921 or LOC100768211 or LOC100768783 or LOC100769255 or LOC100755384 or LOC100773614 or LOC100750743) and Por
   MetaNetX MNXR99226

7. Fatty acid omega-hydroxylase
   H+ + NADPH + O2 + Tetradecanoate (n-C14:0) => H2O + NADP+ + Omega hydroxy tetradecanoate (n-C14:0)  (cytosol)
   Genes: LOC100767149 or LOC100767921 or LOC100768211 or LOC100768783 or LOC100750743
   MetaNetX MNXR99232

8. Fatty acid omega-hydroxylase, EC 1.14.13.
   H+ + Hexadecanoate (n-C16:0) + NADPH + O2 => H2O + NADP+ + Omega hydroxy hexadecanoate (n-C16:0)  (cytosol)
   Genes: LOC100767149 or LOC100767921 or LOC100768211 or LOC100768783 or LOC100750743
   MetaNetX MNXR99233

9. Cytochrome P450 2A6
   Coumarin; 2H-1-Benzopyran-2-one + H+ + NADPH + O2 => H2O + Umbelliferone; 7-Hydroxy-2H-1-Benzopyran-2-one + NADP+  (cytosol)
   Genes: Cyp2a17 or LOC100772358
   MetaNetX MNXR102272

10. Cytochrome P450 2C18
   Antipyrene c + H+ + NADPH + 0.5 O2 => Dmantipyrine c + Methanol + NADP+  (cytosol)
   Genes: (LOC100754462 or LOC100755851 or LOC100753681 or LOC100750508 or LOC100771066 or LOC100765891) and Por
   MetaNetX MNXR102273

11. Cytochrome P450 2C19
   H+ + NADPH + O2 + Omeprazole c => 5homeprazole c + H2O + NADP+  (cytosol)
   Genes: (LOC100754177 or LOC100753681 or LOC100755851) and Por
   MetaNetX MNXR102274

12. Cytochrome P450 2C8
   H+ + NADPH + O2 + Paclitaxel => H2O + Hydroxylated taxol + NADP+  (cytosol)
   MetaNetX MNXR102275

13. Cytochrome P450 2C9
   H+ + NADPH + O2 + Tolbutamide c => 4mtolbutamide c + H2O + NADP+  (cytosol)
   Genes: LOC100754177
   MetaNetX MNXR102276